Ccdc39 mouse PMID:34992132
Organism: Mus musculus
Type: Gene Ontology causal activity model
Gene products: Ccdc39

Activities:
1. activity of Ccdc39 [mutant phenotype: PMID 34992132]
   is causally upstream of or within neuroinflammatory response [mutant phenotype: PMID 34992132]

2. activity of Ccdc39 [mutant phenotype: PMID 34992132]
   is causally upstream of or within brain development [mutant phenotype: PMID 34992132]

3. activity of Ccdc39 [mutant phenotype: PMID 34992132]
   is causally upstream of or within cerebrospinal fluid circulation [mutant phenotype: PMID 34992132]

4. activity of Ccdc39 [mutant phenotype: PMID 34992132]
   is causally upstream of or within nervous system development [mutant phenotype: PMID 34992132]

5. activity of Ccdc39 [mutant phenotype: PMID 34992132]
   is causally upstream of or within synapse maturation [mutant phenotype: PMID 34992132]

6. activity of Ccdc39 [mutant phenotype: PMID 34992132]
   is causally upstream of or within microglia differentiation [mutant phenotype: PMID 34992132]

7. activity of Ccdc39 [mutant phenotype: PMID 34992132]
   is causally upstream of or within locomotion [mutant phenotype: PMID 34992132]

8. activity of Ccdc39 [mutant phenotype: PMID 34992132]
   is causally upstream of or within central nervous system myelination [mutant phenotype: PMID 34992132]

9. activity of Ccdc39 [mutant phenotype: PMID 34992132]
   is causally upstream of or within cerebral cortex development [mutant phenotype: PMID 34992132]

10. activity of Ccdc39 [mutant phenotype: PMID 34992132]
   is causally upstream of or within neuron projection morphogenesis [mutant phenotype: PMID 34992132]

11. activity of Ccdc39 [mutant phenotype: PMID 34992132]
   is causally upstream of or within neuron maturation [mutant phenotype: PMID 34992132]